Lactate regulates dendritic cell function trhough ROS production inhibition by COXFA4L2. (Human)
GO-CAM causal activity model. Organism: Homo sapiens.

Activities in causal order:
1. DNA-binding transcription factor activity, RNA polymerase II-specific, enabled by HIF1A [GO_REF:0000024]
   input: COXFA4L2 [GO_REF:0000024]
   occurs in: nucleus (part of dendritic cell) [GO_REF:0000024]
   part of: negative regulation of reactive oxygen species biosynthetic process [GO_REF:0000024]
   small-molecule activator (+): (S)-lactate
   indirectly positively regulates (+) step 2 (COXFA4L2 enzyme inhibitor activity) [GO_REF:0000024]
2. enzyme inhibitor activity, enabled by COXFA4L2 [GO_REF:0000024]
   input: respiratory chain complex I [GO_REF:0000024]
   occurs in: mitochondrion (part of dendritic cell) [GO_REF:0000024]
   part of: negative regulation of reactive oxygen species biosynthetic process [GO_REF:0000024]
   indirectly negatively regulates (-) step 3 (respiratory chain complex I NADH dehydrogenase (ubiquinone) activity) [GO_REF:0000024]
3. NADH dehydrogenase (ubiquinone) activity, enabled by respiratory chain complex I [PMID 30922174]
   occurs in: mitochondrial inner membrane (part of dendritic cell) [PMID 30922174]
   part of: reactive oxygen species biosynthetic process [PMID 30922174]
   indirectly positively regulates (+) step 4 (XBP1 DNA-binding transcription factor activity, RNA polymerase II-specific) [GO_REF:0000024]
4. DNA-binding transcription factor activity, RNA polymerase II-specific, enabled by XBP1 [GO_REF:0000024]
   occurs in: nucleus (part of dendritic cell) [GO_REF:0000024]
   part of: positive regulation of cytokine production involved in inflammatory response [GO_REF:0000024]
   small-molecule activator (+): lipopolysaccharide

Gene products: COXFA4L2, HIF1A, XBP1